# MKP3-CK2alpha complex

Organism: Mus musculus
Source: CORUM
Purification: coimmunoprecipitation;  two hybrid
Reference: PMID 15284227

This complex can include ERK2 protein. CK2 can selectively phosphorylate MKP3, suggesting cross-regulation between CK2alpha and MKP3, as well as a modulation of ERK2-MAPK signaling by CK2alpha via MKP3.

Subunits (2):
- Csnk2a1 (casein kinase 2, alpha 1 polypeptide): Casein kinase II subunit alpha
- Dusp6 (dual specificity phosphatase 6): Dual specificity protein phosphatase 6

Functions: enzyme regulator activity; regulation of catalytic activity; intracellular signal transduction; neuron differentiation; brain development
